Equation: D-glycero-beta-D-manno-heptose 1,7-bisphosphate + H2O = D-glycero-beta-D-manno-heptose 1-phosphate + phosphate
Left side:
- D-glycero-beta-D-manno-heptose 1,7-bisphosphate [D-glycero-β-D-manno-heptose 1,7-bisphosphate(4−)]: CHEBI:60208; formula C7H12O13P2, charge -4; SMILES O=P([O-])([O-])OC[C@@H](O)[C@H]1O[C@@H](OP(=O)([O-])[O-])[C@@H](O)[C@@H](O)[C@@H]1O
- H2O [water]: CHEBI:15377; formula H2O, charge 0; SMILES O
Right side:
- D-glycero-beta-D-manno-heptose 1-phosphate [D-glycero-β-D-manno-heptose 1-phosphate(2−)]: CHEBI:61593; formula C7H13O10P, charge -2; SMILES O=P([O-])([O-])O[C@@H]1O[C@H]([C@H](O)CO)[C@@H](O)[C@H](O)[C@@H]1O
- phosphate [hydrogenphosphate]: CHEBI:43474; formula HO4P, charge -2; SMILES O=P([O-])([O-])O
Reaction SMILES (left to right): [H][C@]1([C@H](O)COP(=O)([O-])[O-])O[C@@H](OP(=O)([O-])[O-])[C@@H](O)[C@@H](O)[C@@H]1O.[H]O[H]>>[H][C@]1([C@H](O)CO)O[C@@H](OP(=O)([O-])[O-])[C@@H](O)[C@@H](O)[C@@H]1O.O=P([O-])([O-])O
Status: approved, chemically balanced.
Specific form of: D-glycero-D-manno-heptose 1,7-bisphosphate + H2O = D-glycero-D-manno-heptose 1-phosphate + phosphate (RHEA:48504)

Enzymes curated in Swiss-Prot (21 proteins, 21 organisms):
- Bordetella bronchiseptica (strain ATCC BAA-588 / NCTC 13252 / RB50) (Alcaligenes bronchisepticus): BB4091 (Q7WG29; experimental; PMID:20050615)
- Escherichia coli (strain K12): gmhB (P63228; experimental; PMID:11751812, PMID:16990279, PMID:20050614, PMID:20050615, PMID:31449400)
- Haemophilus influenzae (strain ATCC 51907 / DSM 11121 / KW20 / Rd): gmhB (P46452; experimental; PMID:25848029)
- Mesorhizobium japonicum (strain LMG 29417 / CECT 9101 / MAFF 303099) (Mesorhizobium loti (strain MAFF 303099)): gmhB (Q98I56; experimental; PMID:20050615)
- Pseudomonas putida (strain ATCC 47054 / DSM 6125 / CFBP 8728 / NCIMB 11950 / KT2440): gmhB (Q88RS0; experimental; PMID:25848029)
- Rhodopseudomonas palustris (strain ATCC BAA-98 / CGA009): gmhB (Q6N2R1; experimental; PMID:25848029)
- Salmonella typhi: gmhB (Q8Z989; experimental; PMID:25848029)
- Vibrio cholerae serotype O1 (strain ATCC 39315 / El Tor Inaba N16961): gmhB (Q9KTJ4; experimental; PMID:25848029)
- Escherichia coli O157:H7: gmhB (P63229)
- Escherichia coli O6:H1 (strain CFT073 / ATCC 700928 / UPEC): gmhB (Q8FKZ1)
- Haemophilus ducreyi (strain 35000HP / ATCC 700724): gmhB (Q7VL21)
- Helicobacter pylori (strain ATCC 700392 / 26695) (Campylobacter pylori): gmhB (O25531)
- Helicobacter pylori (strain J99 / ATCC 700824) (Campylobacter pylori J99): gmhB (Q9ZKY8)
- Neisseria meningitidis serogroup A / serotype 4A (strain DSM 15465 / Z2491): gmhB (Q9JWE9)
- Neisseria meningitidis serogroup B (strain ATCC BAA-335 / MC58): gmhB (Q9JXI5)
- Pasteurella multocida (strain Pm70): gmhB (Q9CK98)
- Photorhabdus laumondii subsp. laumondii (strain DSM 15139 / CIP 105565 / TT01) (Photorhabdus luminescens subsp. laumondii): gmhB1 (Q7N8M1)
- Pseudomonas aeruginosa (strain ATCC 15692 / DSM 22644 / CIP 104116 / JCM 14847 / LMG 12228 / 1C / PRS 101 / PAO1): gmhB (Q9I7C0)
- Salmonella typhimurium (strain LT2 / SGSC1412 / ATCC 700720): gmhB (Q8ZRM8)
- Shigella flexneri: gmhB (P63230)
- Yersinia pestis: gmhB (Q8ZH37)

Literature: PMID:11751812, PMID:20050615, PMID:12101286

Enzyme classification: EC 3.1.3.82, D-glycero-beta-D-manno-heptose 1,7-bisphosphate 7-phosphatase
Gene Ontology function: GO:0034200 D-glycero-beta-D-manno-heptose 1,7-bisphosphate 7-phosphatase activity
Cross-references: EcoCyc RXN0-4361; MetaCyc RXN0-4361; KEGG R05647
Rhea entry RHEA:28518.
